Chlorpyrifos
Nilaparvata lugens, Comparative Toxicogenomics Database, MeSH D004390

Chlorpyrifos results in increased expression of mRNA:
- ABCA1, ABCB8, ABCC3 (PMID 32370222)
- AKH, AKHR (PMID 32686884)

Interactions in context:
- AKH protein results in decreased susceptibility to Chlorpyrifos (PMID 32686884)
- AKHR protein results in decreased susceptibility to Chlorpyrifos (PMID 32686884)

Effects on cell and tissue processes:
- [[[Chlorpyrifos results in decreased response to toxic substance] which affects the susceptibility to Chlorpyrifos] which results in increased positive regulation of hydrolase activity] which results in increased carboxylic ester hydrolase activity, in Body Regions (PMID 29054582)
- [[Chlorpyrifos results in decreased response to toxic substance] which affects the susceptibility to Chlorpyrifos] which results in increased positive regulation of hydrolase activity, in Body Regions (PMID 29054582)
- [diethyl maleate results in increased response to insecticide] which results in increased susceptibility to Chlorpyrifos, in Body Regions (PMID 32686884)
- [Piperonyl Butoxide results in increased response to insecticide] which results in increased susceptibility to Chlorpyrifos, in Body Regions (PMID 32686884)
- [triphenyl phosphate results in increased response to insecticide] which results in increased susceptibility to Chlorpyrifos, in Body Regions (PMID 32686884)
- Chlorpyrifos results in decreased response to toxic substance, in Body Regions (PMID 29054582)
- [Chlorpyrifos results in decreased response to toxic substance] which affects the susceptibility to Chlorpyrifos, in Body Regions (PMID 29054582)
- [triphenyl phosphate results in increased response to toxic substance] which results in increased susceptibility to Chlorpyrifos, in Body Regions (PMID 29054582)
